Pore formation, membrane rupture, membrane repair mechanisms, and the coordination of related molecular cascades in pyroptotic cell membranes
Organelles and cancer cell pyroptosis: overview and perspectives. AnPeng Qiu, et al. Cell Death Dis. 2026 Dec;17(1). PMC12847922, F2

Canonical inflammasome activation triggers caspase-1, while caspase-11/4/5 engage via cytosolic LPS detection. Caspase-mediated GSDMD cleavage liberates its pore-forming GSDMD-N, concurrently maturing IL-1β/IL-18. GSDMD-N oligomerizes on anionic membranes, creating pores that mediate ionic/small-molecule flux while retaining pro-IL-1β/pro-IL-18. K+ efflux activates NLRP3, inhibits the immune response to cytosolic DNA and IRF3-mediated interferon production in the cGAS-STING pathway, and mobilizes NEDD4-LITAF to recruit ESCRT for membrane repair. Ca2+ influx activates dual pathways of membrane repair: ESCRT-III-mediated pore excision: ESCRT-III assembly is initiated by ALG-2/ALIX for membrane extrusion and recycled by VPS4; ASM-dependent endocytosis: Ca²⁺-induced lysosomal exocytosis releases pro-ASM, generating ceramide (Cer) via sphingomyelin (SM) hydrolysis to drive pore internalization. Caspase-7 traverses pores to degrade pro-ASM, augmenting repair efficacy. PMR arises synergistically from pyroptotic pore-driven osmotic swelling and NINJ1 oligomerization, enabling macromolecule release

Text mining of the figure suggests these Homo sapiens genes: GSDMD, TNF, CGAS, IRF3, NEDD4, LITAF, NINJ1
